PMID:27940359 human NEGR1 and NPC2
GO-CAM causal activity model. Organism: Homo sapiens.
Gene products: NEGR1, NPC2

Activities in causal order:
1. protein binding, enabled by NPC2 [PMID 27940359]
   input: NEGR1 [PMID 27940359]

2. transmembrane transporter binding, enabled by NEGR1 [PMID 27940359]
   input: NPC2 [PMID 27940359]

3. activity of NEGR1 [PMID 27940359]
   is causally upstream of or within cholesterol homeostasis [PMID 27940359]

4. activity of NEGR1 [PMID 27940359]
   is causally upstream of or within step 5 (regulation of protein stability) [PMID 27940359]

5. regulation of protein stability
   primary input: NPC2 [PMID 27940359]

6. activity of NEGR1 [PMID 27940359]
   is causally upstream of or within step 7 (protein secretion) [PMID 27940359]

7. protein secretion
   primary input: NPC2 [PMID 27940359]

8. activity of NEGR1 [PMID 27940359]
   is causally upstream of or within step 9 (protein localization to plasma membrane raft) [PMID 27940359]

9. protein localization to plasma membrane raft
   primary input: NPC2 [PMID 27940359]
Other statements:
- NEGR1 (located in late endosome) [PMID 27940359]
- NEGR1 (located in plasma membrane) [PMID 27940359]
- NPC2 (located in extracellular region) [PMID 27940359]
- NPC2 (located in late endosome) [PMID 27940359]